# References for The Acetobacter aceti Acetate Exporter (AAAE) Family (TC 9.C.9)

Matsushita, K., T. Inoue, O. Adachi, and H. Toyama. (2005). Acetobacter aceti possesses a proton motive force-dependent efflux system for acetic acid. J. Bacteriol. 187: 4346-4352.